Defb1: innate immunity interactions
Curated in InnateDB. Organism: Mus musculus.

Cleavage reaction involving MMP7 and Defb1 (cleavage reaction; MMP7 as enzyme, Defb1 as enzyme target). protease assay, PMID 19181662